Sccpdh (MGI:MGI:1924486)
Organism: Mus musculus
Type: Gene Ontology causal activity model

Annotated activities:
- Sccpdh has no recorded molecular function [no data found: GO_REF:0000015]
Other statements:
- Sccpdh (located in mitochondrion) [high throughput direct assay: PMID 18614015]